MNXR180325: Hydroxymethylpyrimidine kinase

Reaction: 4-amino-5-hydroxymethyl-2-methylpyrimidine + ATP = ADP + hydroxymethylpyrimidine phosphate
Not balanced or not checked.
EC numbers: 2.7.1.49 (hydroxymethylpyrimidine kinase)

The same reaction in each source database:
- ModelSEED rxn33503 (Hydroxymethylpyrimidine kinase; rxn487_p): ATP + Toxopyrimidine = ADP + hydroxymethylpyrimidine phosphate
